Type: chemical
Organism: Homo sapiens

Targets:
1. [this chemical] up-regulates the activity of DRD2 by chemical activation. PMID 8301582
2. [this chemical] up-regulates the activity of DRD3 by chemical activation. PMID 8301582

Regulator: (8R)-7-propyl-5,6,6a,7-tetrahydro-4H-dibenzo[de,g]quinoline-13,14-diol
Identifier: CHEBI:92234